Pathway figure: Narrative Review “Dual Frontiers in Neurodegeneration: Pharmacological Synergies and Divergences in Parkinson’s Disease and Type 2 Diabetes Mellitus”
Paper: Narrative Review “Dual Frontiers in Neurodegeneration: Pharmacological Synergies and Divergences in Parkinson’s Disease and Type 2 Diabetes Mellitus”. Omnya A. Sharallah, et al. Cell Mol Neurobiol. 2026 Dec;46(NA). PMC13172232, F1
Automatic matches of the figure's words to Homo sapiens gene names (unchecked): IDE, MTOR, PPA2

Caption: Insulin resistance, α-synuclein aggregation may cause mTORC1 signalling pathway stimulation and regulate microglial cells stimulation, TNF-α higher levels result in JNK stimulation, stress kinase and cytokines lead to phosphorylation of IRS at Ser residues, intensifying IR. Reduction of insulin receptor regulates Akt signalling pathway stimulation, enhances mitochondrial impairment, neuroinflammation, oxidative stress, α-synuclein protein aggregation via autophagy reduction and reduction of SIRT1 activation
